conserved hypothetical protein (PA1428); also called yjaB

Organism: Pseudomonas aeruginosa PAO1
Location: Cytoplasmic
Specific function: N-acetyltransferase activity